A KEGG ortholog group

Pathways
* ABC transporters (map02010)

The ortholog described above: glycerol transport system permease protein
KEGG ortholog K17323
Symbol: glpQ
